AAur_4078 regulon
Jonesia denitrificans DSM 20603, RegPrecise 3

Biological process: Galactosides utilization
Regulator family: LacI
Regulator locus tag: Jden_0307
Regulog: AAur_4078 - Micrococcineae
Regulator type: Transcription factor
Regulation mode: repressor
Size: 7 genes in 4 operons
Method: comparative genomics reconstruction; positions are relative to the first gene's start codon

Regulated operons:
- SAV_1326-SAV_1327-SAV_1328-SAV_1329. Sites: CGCTGTGCGCGGTCACAGCC at -178 (score 5.5); TCCTGTGACCGGTCACAGCG at -89 (score 5.5). Genes: SAV_1326 (Jden_0310): Predicted galactosides ABC transporter, substrate-binding protein; SAV_1327 (Jden_0309): Predicted galactosides ABC transporter, permease protein 1; SAV_1328 (Jden_0308): Predicted galactosides ABC transporter, permease protein 2; SAV_1329 (Jden_0307): Predicted galactosides utilization transcriptional regulator, LacI-family.
- ganA. Sites: AACTGGGAGCGCGCACAGTC at -213 (score 6); CCCTGTGACCGGTTACAGTA at -135 (score 5.5). Genes: ganA (Jden_0385): Arabinogalactan endo-1,4-beta-galactosidase (EC 3.2.1.89).
- lacA. Sites: CGCTGTGACCGGTCACAGGA at -154 (score 5.5); GGCTGTGACCGCGCACAGCG at -65 (score 5.5). Genes: lacA (Jden_0311): Beta-galactosidase (EC 3.2.1.23).
- ganA2. Sites: CACTGGGAGCGGGCACAGTT at -136 (score 5.8); GTCTGTGACCGGTCACAGAC at -49 (score 5.1). Genes: ganA2 (Jden_2125): Arabinogalactan endo-1,4-beta-galactosidase (EC 3.2.1.89).
